Prazosin
Rattus norvegicus, Comparative Toxicogenomics Database, MeSH D011224

Prazosin results in increased expression of protein:
- Adra1a, Adra1b (PMID 11934817)
- Avp, Oxt (PMID 1791990)

Prazosin binds to protein:
- Adra1a (PMID 7536677)
- Adra1d (PMID 9294627)

Prazosin affects the activity of protein:
- Mapk1, Mapk3 (PMID 11693273)

Prazosin results in increased expression of mRNA:
- Adra1a (PMID 11693201)

Prazosin results in increased transport of protein:
- Ren (PMID 3539430)

Interactions in context:
- Prazosin inhibits the reaction [Phenylephrine results in increased expression of ACTA1 mRNA] (PMID 17592507)
- Prazosin inhibits the reaction [Phenylephrine results in increased expression of ADORA1 protein] (PMID 19966059)
- Prazosin inhibits the reaction [Phenylephrine results in increased expression of ADORA2A protein] (PMID 19966059)
- Prazosin inhibits the reaction [Phenylephrine results in increased expression of ADORA3 protein] (PMID 19966059)
- Prazosin binds to and affects the activity of ADRA1A protein (PMID 9639061)
- Prazosin binds to and results in decreased activity of ADRA1A protein (PMID 15550506, 15951348, 16545797)
- Prazosin inhibits the reaction [[cirazoline results in increased activity of ADRA1A protein] which results in increased transport of Glucose] (PMID 15550506)
- Prazosin inhibits the reaction [Norepinephrine results in increased activity of ADRA1A protein] (PMID 10416824)
- Prazosin binds to and affects the activity of ADRA1B protein (PMID 9639061)
- Prazosin binds to and affects the activity of ADRA1D protein (PMID 9639061)
- Prazosin binds to and results in decreased activity of ADRA2A protein (PMID 8397342)
- Prazosin inhibits the reaction [Phenylephrine results in decreased expression of ATP2A2 mRNA] (PMID 11577024, 17592507)
- Prazosin inhibits the reaction [Phenylephrine results in increased phosphorylation of and results in increased activity of CREB1 protein] (PMID 15522277)
- Prazosin inhibits the reaction [Phenylephrine promotes the reaction [Benzo(a)pyrene results in increased expression of CYP1A2 mRNA]] (PMID 16510159)
- Prazosin promotes the reaction [Benzo(a)pyrene results in increased expression of CYP1A2 mRNA] (PMID 16510159)
- Prazosin promotes the reaction [Benzo(a)pyrene results in increased expression of CYP1A2 protein] (PMID 16510159)
- Prazosin inhibits the reaction [EDN1 protein results in increased expression of NPPA protein] (PMID 12513686)
- Prazosin inhibits the reaction [Phenylephrine results in increased expression of EDN1 protein] (PMID 15007106)
- Prazosin inhibits the reaction [Amphetamine results in increased expression of FOS protein] (PMID 12955385)
- Prazosin inhibits the reaction [Norepinephrine results in increased expression of FOS mRNA] (PMID 19225867)
- Prazosin inhibits the reaction [Norepinephrine results in increased activity of G6PD protein] (PMID 1378361)
- Prazosin inhibits the reaction [norfenefrine results in increased activity of G6PD protein] (PMID 1378361)
- Prazosin inhibits the reaction [IGF1 protein results in decreased susceptibility to Norepinephrine] (PMID 17184500)
- Prazosin inhibits the reaction [Norepinephrine results in increased expression of JUN mRNA] (PMID 19225867)
- Prazosin inhibits the reaction [Norepinephrine results in decreased secretion of and results in decreased expression of LHB protein] (PMID 3953791)
- Prazosin inhibits the reaction [Norepinephrine results in increased expression of LPL mRNA] (PMID 9032464)
- Prazosin affects the reaction [Norepinephrine results in increased activity of and results in increased phosphorylation of MAPK1 protein] (PMID 20434527)
- Prazosin inhibits the reaction [[Norepinephrine co-treated with Propranolol] results in increased phosphorylation of MAPK1 protein] (PMID 11880281)
- Prazosin inhibits the reaction [Phenylephrine results in increased activity of MAPK1 protein] (PMID 12513686)
- Prazosin inhibits the reaction [Phenylephrine results in increased phosphorylation of MAPK1 protein] (PMID 18445782)
- Prazosin inhibits the reaction [[Norepinephrine co-treated with Propranolol] results in increased phosphorylation of MAPK3 protein] (PMID 11880281)
- Prazosin inhibits the reaction [Phenylephrine results in increased activity of MAPK3 protein] (PMID 12513686)
- Prazosin inhibits the reaction [Phenylephrine results in increased phosphorylation of MAPK3 protein] (PMID 18445782)
- Prazosin inhibits the reaction [Norepinephrine results in increased expression of MMP2 mRNA] (PMID 15326086)
- Prazosin inhibits the reaction [Phenylephrine results in decreased expression of MYH6 mRNA] (PMID 11577024, 17592507)
- Prazosin inhibits the reaction [Phenylephrine results in increased expression of MYH7 mRNA] (PMID 11577024, 17592507)
- Prazosin inhibits the reaction [Cocaine results in increased phosphorylation of NCF1 protein] (PMID 15936005)
- Prazosin inhibits the reaction [Phenylephrine results in increased expression of NOS2 mRNA] (PMID 15753950)
- Prazosin inhibits the reaction [Phenylephrine results in increased expression of NOS2 protein] (PMID 15753950)
- Prazosin inhibits the reaction [Norepinephrine results in increased expression of NPPA mRNA] (PMID 15240149, 16714034)
- Prazosin inhibits the reaction [Phenylephrine results in increased expression of NPPA mRNA] (PMID 17592507)
- Prazosin inhibits the reaction [Phenylephrine results in increased expression of NPPA protein] (PMID 12513686)
- [Prazosin co-treated with SCH 23390] inhibits the reaction [Phenylpropanolamine results in decreased expression of NPY protein] (PMID 21989786)
- Prazosin inhibits the reaction [Norepinephrine results in increased expression of and results in increased activity of PLCB1 protein] (PMID 19225867)
- Prazosin inhibits the reaction [Norepinephrine results in increased expression of PLCB1 mRNA] (PMID 16714034, 19225867)
- Prazosin inhibits the reaction [Norepinephrine results in increased expression of PLCB1 protein] (PMID 16714034)
- Prazosin inhibits the reaction [Norepinephrine results in increased expression of and results in increased activity of PLCB3 protein] (PMID 19225867)
- Prazosin inhibits the reaction [Norepinephrine results in increased expression of PLCB3 mRNA] (PMID 16714034, 19225867)
- Prazosin inhibits the reaction [Norepinephrine results in increased expression of PLCB3 protein] (PMID 16714034)
- Prazosin inhibits the reaction [Norepinephrine results in increased expression of and results in increased activity of PLCD1 protein] (PMID 19225867)
- Prazosin inhibits the reaction [Norepinephrine results in increased expression of PLCD1 mRNA] (PMID 16714034, 19225867)
- Prazosin inhibits the reaction [Norepinephrine results in increased expression of PLCD1 protein] (PMID 16714034)
- Prazosin inhibits the reaction [Norepinephrine results in increased expression of and results in increased activity of PLCG1 protein] (PMID 19225867)
- Prazosin inhibits the reaction [Norepinephrine results in increased expression of PLCG1 mRNA] (PMID 16714034, 19225867)
- Prazosin inhibits the reaction [Norepinephrine results in increased expression of PLCG1 protein] (PMID 16714034)
- Propranolol inhibits the reaction [Prazosin results in increased transport of REN protein] (PMID 3539430)
- Prazosin inhibits the reaction [Phenylephrine results in increased activity of RPS6KB1 protein] (PMID 12720544)
- Prazosin inhibits the reaction [Phenylephrine results in increased activity of RPS6KB2 protein] (PMID 12720544)
- Prazosin inhibits the reaction [Norepinephrine results in increased phosphorylation of SHC1 protein alternative form] (PMID 19168439)
- Prazosin inhibits the reaction [Norepinephrine results in increased expression of TGFB1 mRNA] (PMID 15326086)
- Prazosin inhibits the reaction [Norepinephrine results in increased expression of TGFB2 mRNA] (PMID 15326086)
- Prazosin inhibits the reaction [Norepinephrine results in increased expression of TGFB3 mRNA] (PMID 15326086)
- Prazosin inhibits the reaction [Norepinephrine results in increased expression of TIMP2 mRNA] (PMID 15326086)
- Prazosin inhibits the reaction [Phenylephrine results in increased activity of TYR protein] (PMID 15278367)

Effects on cell and tissue processes:
- Prazosin inhibits the reaction [Phenylpropanolamine affects adaptive thermogenesis], in Hindlimb (PMID 2010256)
- [Prazosin co-treated with Norepinephrine] inhibits the reaction [Okadaic Acid results in increased apoptotic process], in Myocytes, Cardiac, Cells, Cultured (PMID 11099166)
- Prazosin inhibits the reaction [Norepinephrine results in increased apoptotic process], in Pulmonary Alveoli, Epithelial Cells, Cells, Cultured (PMID 11504689)
- Prazosin inhibits the reaction [Synephrine results in increased cAMP biosynthetic process], in Liver (PMID 24287564)
- Prazosin inhibits the reaction [[Synephrine results in increased cAMP biosynthetic process] which results in increased secretion of Cyclic AMP], in Liver (PMID 24287564)
- Prazosin inhibits the reaction [Dopamine results in increased excitatory postsynaptic potential], in Prefrontal Cortex, Pyramidal Cells (PMID 10078993)
- Prazosin inhibits the reaction [Norepinephrine results in increased excitatory postsynaptic potential], in Prefrontal Cortex, Pyramidal Cells (PMID 10078993)
- Prazosin inhibits the reaction [Synephrine results in increased positive regulation of blood pressure], in Liver, Portal System (PMID 24287564)
- Prazosin inhibits the reaction [Phenylephrine results in increased positive regulation of DNA biosynthetic process], in Aorta, Thoracic, Muscle, Smooth, Vascular, Cells, Cultured (PMID 14656924)
- Prazosin inhibits the reaction [Synephrine results in increased positive regulation of glucose catabolic process to lactate via pyruvate], in Liver (PMID 24287564)
- Prazosin inhibits the reaction [[Synephrine results in increased positive regulation of glucose catabolic process to lactate via pyruvate] which results in increased secretion of Lactic Acid], in Liver (PMID 24287564)
- Prazosin inhibits the reaction [Synephrine results in increased positive regulation of glycogen catabolic process], in Liver (PMID 24287564)
- Prazosin inhibits the reaction [[Synephrine results in increased positive regulation of glycogen catabolic process] which results in increased secretion of Glucose], in Liver (PMID 24287564)
- Prazosin inhibits the reaction [Synephrine results in increased positive regulation of oxygen metabolic process], in Liver (PMID 24287564)
- Prazosin inhibits the reaction [[Synephrine results in increased positive regulation of oxygen metabolic process] which results in increased uptake of Oxygen], in Liver (PMID 24287564)
- Prazosin inhibits the reaction [Phenylephrine results in increased positive regulation of reactive oxygen species biosynthetic process], in Aorta, Thoracic, Muscle, Smooth, Vascular, Cells, Cultured (PMID 14656924)
- Prazosin inhibits the reaction [Synephrine results in increased positive regulation of release of sequestered calcium ion into cytosol], in Liver (PMID 24287564)
- Prazosin inhibits the reaction [[Synephrine results in increased positive regulation of release of sequestered calcium ion into cytosol] which results in increased secretion of Calcium], in Liver (PMID 24287564)
- Prazosin inhibits the reaction [Phenylephrine results in increased positive regulation of translation], in Aorta, Thoracic, Muscle, Smooth, Vascular, Cells, Cultured (PMID 14656924)
- Prazosin inhibits the reaction [Drugs, Chinese Herbal results in increased positive regulation of vasoconstriction], in Aorta (PMID 19721332)
- Prazosin inhibits the reaction [goshuyu-to results in increased positive regulation of vasoconstriction], in Aorta (PMID 19182382)
- Prazosin inhibits the reaction [Synephrine results in increased positive regulation of vasoconstriction], in Aorta (PMID 19721332)
- ICI 118551 inhibits the reaction [[Prazosin co-treated with Idazoxan] results in decreased regulation of blood pressure], in Blood Vessels (PMID 2894880)
- ICI 118551 inhibits the reaction [Prazosin results in decreased regulation of blood pressure], in Blood Vessels (PMID 2894880)
- [Idazoxan co-treated with Prazosin] results in decreased regulation of blood pressure, in Blood Vessels (PMID 2894880)
- Pentobarbital inhibits the reaction [Prazosin results in decreased regulation of blood pressure], in Cardiovascular System (PMID 6106541)
- Prazosin inhibits the reaction [Cocaine results in increased regulation of blood pressure], in Cardiovascular System (PMID 10433872)
- Prazosin inhibits the reaction [Dobutamine affects regulation of blood pressure], in Cardiovascular System (PMID 2986993)
- Prazosin inhibits the reaction [Tacrine results in increased regulation of blood pressure], in Cardiovascular System (PMID 11150921)
- Prazosin results in decreased regulation of blood pressure, in Cardiovascular System (PMID 6106541)
- Prazosin results in decreased regulation of blood pressure, in Blood Vessels (PMID 2894880)
- Prazosin inhibits the reaction [Lisdexamfetamine Dimesylate affects regulation of eating behavior] (PMID 26589243)
- ICI 118551 inhibits the reaction [[Prazosin co-treated with Idazoxan] results in decreased regulation of heart rate], in Heart (PMID 2894880)
- ICI 118551 inhibits the reaction [Prazosin results in increased regulation of heart rate], in Heart (PMID 2894880)
- [Idazoxan co-treated with Prazosin] results in decreased regulation of heart rate, in Heart (PMID 2894880)
- [Idazoxan co-treated with Prazosin] results in increased regulation of heart rate, in Heart (PMID 2894880)
- Pentobarbital inhibits the reaction [Prazosin results in increased regulation of heart rate], in Heart (PMID 6106541)
- Prazosin results in increased regulation of heart rate, in Heart (PMID 2894880, 6106541)
- Prazosin inhibits the reaction [Clonidine promotes the reaction [Tryptamines analog results in increased vasoconstriction]], in Cardiovascular System (PMID 3477130)
- Prazosin inhibits the reaction [Cocaine results in increased vasoconstriction], in Carotid Arteries (PMID 10433872)
- Prazosin inhibits the reaction [Methoxamine results in increased vasoconstriction], in Blood Vessels (PMID 6193354)
- Prazosin inhibits the reaction [Potassium Chloride results in increased vasoconstriction], in Tail, Arteries (PMID 1678717)
- Prazosin inhibits the reaction [Budesonide results in increased vasodilation], in Lung (PMID 19800019)
